Smarcad1 (MGI:MGI:95453)
GO-CAM causal activity model. Organism: Mus musculus.

Other statements:
- Smarcad1 (located in nucleus) [PMID 8219362]